Type: synthetic organic, approved drug

Targets:
- δ receptor [OPRD1] (agonist, partial agonist; pKi 6.2; human; PMID 19282177)
- κ receptor [Oprk1] (agonist, full agonist; pIC50 7.4; mouse; PMID 8393575)
- κ receptor [OPRK1] (agonist, full agonist; pKi 7.4-7.5; human; PMID 9262330)
- μ receptor [OPRM1] (agonist, partial agonist; pKi 8.8; human; PMID 19282177)

Ligand: nalbuphine